Organism: Homo sapiens
Source: CollecTRI2
Regulator class: candidate transcription cofactor
Content: signed links from curated resources and from text mining of abstracts (ExTRI2); counts in brackets are statements of an increase or a decrease

Activated targets (14):
- CCNB1 (cyclin B1): ExTRI2, SIGNOR (3 up, 0 down); PMID 30518842
- CCND1 (cyclin D1): ExTRI2 (10 up, 1 down); PMID 22264791, 31611989, 24982424, 36230720, 25545209, 29938829, 24452636, 29402413 and 1 more
- CDH2 (cadherin 2): ExTRI2; PMID 29402413
- CDK4 (cyclin dependent kinase 4): ExTRI2 (2 up, 0 down); PMID 27773816, 29402413, 24452636
- CDK6 (cyclin dependent kinase 6): ExTRI2; PMID 27773816, 24452636
- CTNNB1 (catenin beta 1): ExTRI2 (2 up, 0 down); PMID 24982424
- FOS (Fos proto-oncogene, AP-1 transcription factor subunit): ExTRI2; PMID 36171622
- JUN (Jun proto-oncogene, AP-1 transcription factor subunit): ExTRI2; PMID 36171622
- MMP1 (matrix metallopeptidase 1): ExTRI2; PMID 29402413
- NEAT1 (nuclear paraspeckle assembly transcript 1): ExTRI2; PMID 36171622
- STAT3 (signal transducer and activator of transcription 3): ExTRI2 (3 up, 0 down); PMID 33531691
- TCF4 (transcription factor 4): ExTRI2 (2 up, 0 down); PMID 24982424
- TERF2 (telomeric repeat binding factor 2): ExTRI2; PMID 27782152
- VIM (vimentin): ExTRI2; PMID 29402413

Repressed targets (5):
- CDH1 (cadherin 1): ExTRI2; PMID 29402413
- CDKN1A (cyclin dependent kinase inhibitor 1A): ExTRI2; PMID 36230720, 29402413
- MYC (MYC proto-oncogene, bHLH transcription factor): ExTRI2; PMID 31611989
- RPS5 (ribosomal protein S5): ExTRI2; PMID 31054975
- TP53 (tumor protein p53): ExTRI2; PMID 29402413

Targets with no sign in the literature, given a positive sign by the database's default rules (7):
- BMP4 (bone morphogenetic protein 4): ExTRI2; PMID 36230720
- CCND3 (cyclin D3): ExTRI2; PMID 27773816
- CDC25A (cell division cycle 25A): ExTRI2; PMID 27347318
- CLDN1 (claudin 1): ExTRI2; PMID 36230720
- DCTN6 (dynactin subunit 6): ExTRI2; PMID 36230720
- PPARD (peroxisome proliferator activated receptor delta): ExTRI2; PMID 36230720
- VEGFA (vascular endothelial growth factor A): ExTRI2; PMID 36230720

Regulator: RPRD1B (regulation of nuclear pre-mRNA domain containing 1B)
